Reaction: NADP+ + Coenzyme A + Long-chain aldehyde <-> H+ + NADPH + Long-chain acyl-CoA (SABIO-RK)